Organism: Homo sapiens
Source: UniProt family, family

Members (16):
- C9JQL5, IFITM1, IFITM10, IFITM2, IFITM3, IFITM5, PMIS2, PRRT1, PRRT1B, PRRT2, SYNDIG1, SYNDIG1L, TMEM233, TMEM265, TMEM91, TRARG1

Category: CD225/Dispanin